Automatic matches of the figure's words to Homo sapiens gene names (unchecked): BCL2, BAX, MMP9, PIK3CA, PIK3CB, PIK3CD, PIK3CG, PIK3R3, PIK3R4, PIK3R5, PIK3R6, PIK3R1, PIK3R2, CASP1, CASP2, CASP4, CASP5, CASP6, CASP8, CASP9, CASP10, CASP12, CASP14, CASP3, CASP7, AKT1, AKT2, AKT3, ITK, SLC22A3, VEGFA, VEGFB, VEGFC, VEGFD, PGF

Caption: Probable molecular mechanistic pathway of the ruthenium-fluvastatin complex in the induction of apoptosis in breast cancer.
Paper: A Novel Ruthenium-Fluvastatin Complex Downregulates SNCG Expression to Modulate Breast Carcinoma Cell Proliferation and Apoptosis via Activating the PI3K/Akt/mTOR/VEGF/MMP9 Pathway. Wei Liang, et al. Oxid Med Cell Longev. 2021;2021:5537737. PMC8221895, F15
Pathway figure: Novel Ruthenium-Fluvastatin Complex Downregulates SNCG Expression to Modulate Breast Carcinoma Cell Proliferation and Apoptosis via Activating the PI3K/Akt/mTOR/VEGF/MMP9 Pathway
